MNXR122084: long-chain-fatty-acid--CoA ligase

Reaction: diphosphate (MNXM11) + AMP (MNXM728294) + a long-chain fatty acyl-CoA (MNXM734221) = ATP (MNXM3) + a long-chain fatty acid (MNXM726854) + CoA (MNXM727276)
Not balanced or not checked.
Compounds:
- diphosphate (MNXM11; chebi:33019), HO7P2, charge -3, SMILES [H]OP(=O)([O-])OP(=O)([O-])[O-]
- AMP (MNXM728294; chebi:456215), C10H12N5O7P, charge -2, SMILES NC1=NC=NC2=C1N=CN2[C@@H]1O[C@H](COP(=O)([O-])[O-])[C@@H](O)[C@H]1O
- a long-chain fatty acyl-CoA (MNXM734221; metacycM:Long-Chain-Acyl-CoAs), C34H55N7O17P3S*, charge -4, SMILES [*]CCCCCCCCCCCCC(=O)SCCNC(=O)CCNC(=O)[C@H](O)C(C)(C)COP(=O)([O-])OP(=O)([O-])OC[C@H]1O[C@@H](N2C=NC3=C2N=CN=C3N)[C@H](O)[C@@H]1OP(=O)([O-])[O-]
- ATP (MNXM3; chebi:30616), C10H12N5O13P3, charge -4, SMILES NC1=NC=NC2=C1N=CN2[C@@H]1O[C@H](COP(=O)([O-])OP(=O)([O-])OP(=O)([O-])[O-])[C@@H](O)[C@H]1O
- a long-chain fatty acid (MNXM726854; metacycM:Long-Chain-Fatty-Acids), C13H24O2*, charge -1, SMILES [*]CCCCCCCCCCCCC(=O)[O-]
- CoA (MNXM727276; chebi:57287), C21H32N7O16P3S, charge -4, SMILES CC(C)(COP(=O)([O-])OP(=O)([O-])OC[C@H]1O[C@@H](N2C=NC3=C2N=CN=C3N)[C@H](O)[C@@H]1OP(=O)([O-])[O-])[C@@H](O)C(=O)NCCC(=O)NCCS
EC numbers: 6.2.1.3 (long-chain-fatty-acid--CoA ligase)

The same reaction in each source database:
- MetaCyc RXN-19960: a long-chain 2,3,4-saturated fatty acid + coenzyme A + ATP => a long-chain 2,3,4-saturated fatty acyl CoA + diphosphate + AMP
- MetaCyc RXN-7904: a long-chain fatty acid + coenzyme A + ATP => a long-chain fatty acyl-CoA + diphosphate + AMP
- ModelSEED rxn43010: ATP + CoA + Long-Chain-Fatty-Acids = PPi + AMP + H+ + Long-Chain-Acyl-CoAs
